Metabolic network utilised for assimilation of lactate and pyruvate in Mtb
Mycobacterium tuberculosis requires glyoxylate shunt and reverse methylcitrate cycle for lactate and pyruvate metabolism. Agnese Serafini, et al. Mol Microbiol. 2019 Oct;112(4):1284-1307. PMC6851703, F11

Metabolic network utilised for assimilation of lactate and pyruvate in Mtb. The scheme illustrates the pathways identified in this study that Mtb employs to metabolise lactate and pyruvate; gluconeogenesis (green), Krebs cycle (brown), glyoxylate shunt (violet), methylcitrate pathway (orange), GABA shunt (light blue) and a novel uncharacterised pathway, which includes MmsA enzyme, to synthesise propionyl‐CoA (grey). Bold arrows are used to underline the main pathways. The enzymes involved in lactate and pyruvate metabolism which were identified in this study are highlighted with the colours of the respective pathways they belong to.
